Pathway figure: Drug combination screening as a translational approach toward an improved drug therapy for chordoma
Paper: Drug combination screening as a translational approach toward an improved drug therapy for chordoma. Susanne Scheipl, et al. Cell Oncol (Dordr). 2021;44(6):1231-1242. PMC8648636, F2
Candidate Homo sapiens genes, from OCR of the figure and alias matching: TGFA, EGF, HGF, EGFR, MTOR, PTEN

Caption: Illustration of drug targets identified in the screen. Upon activation by growth factors, transmembrane receptor tyrosine kinases (RTKs) utilise common intracellular signalling pathways to modulate intracellular activities and gene expression levels. Examples of RTKs include the epidermal growth factor (EGF) receptor (EGFR), the hepatocyte growth factor (HGF) receptor (HGFR, MET), the vascular endothelial growth factor (VEGF) receptor (VEGFR) and the platelet-derived growth factor (PDGF) receptor (PDGFR) [–]. Common intracellular RTK downstream signalling pathways are, e.g., the rat sarcoma (Ras)- rapidly accelerated fibrosarcoma (RAF)- mitogen-activated protein kinase (MEK)- extracellular signal-regulated kinase (Erk) pathway, and the phosphatidylinositol-3-kinase(PI3K)– protein kinase B (Akt)– mammalian target of rapamycin (mTOR) pathway [, , ]. Phosphatase and tensin homolog (PTEN), a tumour suppressor, negatively regulates Akt/mTOR signalling [, ]. Histone deacetylases (HDACs) modify DNA-packaging and alter its accessibility for transcription factors [, ]. DNA topoisomerases modify the tertiary DNA conformation and are involved in DNA replication []
